Organism: Salmonella dublin (strain CT_02021853)

Sub-pathway: L-leucine from 3-methyl-2-oxobutanoate
Step 1 of 4: 2-isopropylmalate synthase, gene leuA (SeD_A0122), UniProt B5FI58, EC 2.3.3.13
  3-methyl-2-oxobutanoate + acetyl-CoA + H2O = (2S)-2-isopropylmalate + CoA + H(+) [RHEA:21524]
  Cofactors: Mn(2+)
  Location: Cytoplasm
  Function: Catalyzes the condensation of the acetyl group of acetyl-CoA with 3-methyl-2-oxobutanoate (2-ketoisovalerate) to form 3-carboxy-3-hydroxy-4-methylpentanoate (2-isopropylmalate).
  Evidence for the pathway: by sequence model

Pathway: L-leucine biosynthesis (amino-acid biosynthesis) in Salmonella dublin (strain CT_02021853).
